MNXR136645: trehalose-monomycolate-phosphatase

Reaction: M_trehalose_mycolate_phosphate_2_cyclopropanated_rings = M_trehalose_mycolate___2_cyclopropanated_rings + phosphate
Not balanced or not checked.

The same reaction in each source database:
- ModelSEED rxn11369 (trehalose-monomycolate-phosphatase; TMMP1; trehalose_monomycolate_phosphatase): M_trehalose_mycolate_phosphate_2_cyclopropanated_rings = Phosphate + M_trehalose_mycolate___2_cyclopropanated_rings
